A KEGG ortholog group

## Pathways
Peroxisome - yeast (map04149)

This ortholog is peroxisomal protein 2.
KEGG ortholog K28999
Symbol: PXP2
